Kinetic measurements of one enzymatic reaction
Phaseolus aureus: cysteine---tRNA ligase (EC 6.1.1.16). Source: Cysteinyl-tRNA Synthetase from Phaseolus aureus: Purification and Properties (PMID 16660161).
  forward direction; tissue seedling; pH 8, 35 °C; concentration(Selenocysteine) 2e-05 to 0.001 M, Km(Selenocysteine) 5e-05 M, concentration(ATP) 0.001 to 0.004 M

Reaction: ATP + Selenocysteine + tRNA(Cys) <-> Diphosphate + AMP + Selenocysteinyl-tRNA(Cys) (SABIO-RK)